sodium arsenite (part 26 of 66)
Homo sapiens, Comparative Toxicogenomics Database, MeSH C017947

- sodium arsenite inhibits the reaction [TNF protein results in increased expression of ICAM1 mRNA] (PMID 19371606)
- sodium arsenite inhibits the reaction [TNF protein results in increased expression of ICAM1 protein] (PMID 19371606)
- sodium arsenite promotes the reaction [Lipopolysaccharides results in increased expression of ICAM1 mRNA] (PMID 30635848)
- [[sodium arsenite results in increased abundance of Arsenic] co-treated with [manganese chloride results in increased abundance of Manganese]] results in increased expression of ICAM1 mRNA (PMID 39836092)
- [sodium arsenite results in increased abundance of Arsenic] which results in increased expression of ICAM1 mRNA (PMID 36669534, 39836092)
- Valsartan inhibits the reaction [sodium arsenite results in increased secretion of ICAM1 protein modified form] (PMID 28973481)
- XBP1 affects the reaction [sodium arsenite results in increased secretion of ICAM1 protein] (PMID 28973481)
- [[sodium arsenite results in increased abundance of Arsenic] co-treated with [manganese chloride results in increased abundance of Manganese]] results in decreased expression of ICE2 mRNA (PMID 39836092)
- [sodium arsenite results in increased abundance of Arsenic] which results in decreased expression of ICMT mRNA (PMID 39836092)
- [sodium arsenite co-treated with Cadmium Chloride co-treated with chromic oxide co-treated with chromous chloride co-treated with lead acetate] results in decreased expression of ID1 mRNA (PMID 12634122)
- [[sodium arsenite results in increased abundance of Arsenic] co-treated with [manganese chloride results in increased abundance of Manganese]] results in decreased expression of ID1 mRNA (PMID 39836092)
- [sodium arsenite results in increased abundance of Arsenic] which results in decreased expression of ID1 mRNA (PMID 39836092)
- [sodium arsenite results in increased abundance of arsenite] which results in decreased expression of ID1 mRNA (PMID 32076005)
- TP53 protein promotes the reaction [sodium arsenite results in increased expression of ID1 mRNA] (PMID 16966095)
- TP53 protein promotes the reaction [sodium arsenite results in increased expression of ID1 protein] (PMID 16966095)
- [sodium arsenite co-treated with Cadmium Chloride co-treated with chromic oxide co-treated with chromous chloride co-treated with lead acetate] results in decreased expression of ID2 mRNA (PMID 12634122)
- [[sodium arsenite results in increased abundance of Arsenic] co-treated with [manganese chloride results in increased abundance of Manganese]] results in decreased expression of ID2 mRNA (PMID 39836092)
- [sodium arsenite results in increased abundance of Arsenic] which results in decreased expression of ID2 mRNA (PMID 39836092)
- [sodium arsenite results in increased abundance of arsenite] which results in increased expression of ID3 mRNA (PMID 32076005)
- [[sodium arsenite results in increased abundance of Arsenic] co-treated with [manganese chloride results in increased abundance of Manganese]] results in decreased expression of IDH1 mRNA (PMID 39836092)
- [sodium arsenite results in increased abundance of Arsenic] which results in decreased expression of IDH1 mRNA (PMID 39836092)
- sodium arsenite results in decreased expression of and affects the splicing of IDH2 mRNA (PMID 25879800)
- [sodium arsenite results in increased abundance of Arsenic] which results in decreased expression of IDH2 mRNA (PMID 39836092)
- [[sodium arsenite results in increased abundance of Arsenic] co-treated with [manganese chloride results in increased abundance of Manganese]] results in increased expression of IDH3A mRNA (PMID 39836092)
- [sodium arsenite results in increased abundance of Arsenic] which results in increased expression of IDH3A mRNA (PMID 39836092)
- [[sodium arsenite results in increased abundance of Arsenic] co-treated with [manganese chloride results in increased abundance of Manganese]] results in decreased expression of IDI1 mRNA (PMID 39836092)
- [sodium arsenite results in increased abundance of Arsenic] which results in decreased expression of IDI1 mRNA (PMID 39836092)
- [sodium arsenite results in increased abundance of Arsenic] which results in increased expression of IFIT5 mRNA (PMID 39836092)
- sodium arsenite inhibits the reaction [IFNG protein results in increased activity of JAK1 protein] (PMID 15116095)
- sodium arsenite inhibits the reaction [IFNG protein results in increased activity of JAK2 protein] (PMID 15116095)
- [sodium arsenite results in increased abundance of Arsenic] which results in increased expression of IFNGR1 mRNA (PMID 39836092)
- [[sodium arsenite results in increased abundance of Arsenic] co-treated with [manganese chloride results in increased abundance of Manganese]] results in increased expression of IFNLR1 mRNA (PMID 39836092)
- [[sodium arsenite results in increased abundance of Arsenic] co-treated with [manganese chloride results in increased abundance of Manganese]] results in increased expression of IFRD1 mRNA (PMID 39836092)
- [sodium arsenite results in increased abundance of Arsenic] which results in increased expression of IFRD1 mRNA (PMID 39836092)
- [[sodium arsenite results in increased abundance of Arsenic] co-treated with [manganese chloride results in increased abundance of Manganese]] results in decreased expression of IFT122 mRNA (PMID 39836092)
- [sodium arsenite results in increased abundance of Arsenic] which results in decreased expression of IFT122 mRNA (PMID 39836092)
- sodium arsenite results in decreased expression of and affects the splicing of IFT140 mRNA (PMID 25879800)
- [sodium arsenite results in increased abundance of Arsenic] which results in decreased expression of IFT140 mRNA (PMID 39836092)
- [[sodium arsenite results in increased abundance of Arsenic] co-treated with [manganese chloride results in increased abundance of Manganese]] results in decreased expression of IFT172 mRNA (PMID 39836092)
- [sodium arsenite results in increased abundance of Arsenic] which results in decreased expression of IFT172 mRNA (PMID 39836092)
- [[sodium arsenite results in increased abundance of Arsenic] co-treated with [manganese chloride results in increased abundance of Manganese]] results in increased expression of IFT57 mRNA (PMID 39836092)
- [sodium arsenite results in increased abundance of Arsenic] which results in increased expression of IFT57 mRNA (PMID 39836092)
- [sodium arsenite results in increased abundance of Arsenic] which results in decreased expression of IFT80 mRNA (PMID 39836092)
- [[sodium arsenite results in increased abundance of Arsenic] co-treated with [manganese chloride results in increased abundance of Manganese]] results in increased expression of IFTAP mRNA (PMID 39836092)
- [sodium arsenite results in increased abundance of Arsenic] which results in increased expression of IFTAP mRNA (PMID 39836092)
- [Ethanol co-treated with sodium arsenite] results in increased expression of IGF1 mRNA (PMID 18182400)
- IGF1 protein affects the reaction [sodium arsenite results in decreased expression of PIK3CA protein] (PMID 37853848)
- Pertussis Toxin inhibits the reaction [sodium arsenite results in increased expression of IGF1 mRNA] (PMID 19349368)
- S1PR1 protein affects the reaction [sodium arsenite results in increased expression of IGF1 mRNA] (PMID 19349368)
- sodium arsenite inhibits the reaction [IGF1 protein results in increased phosphorylation of IGF1R protein] (PMID 37853848)
- sodium arsenite inhibits the reaction [IGF1 protein results in increased phosphorylation of INSR protein] (PMID 37853848)
- sodium arsenite inhibits the reaction [IGF1 protein results in increased phosphorylation of IRS1 protein] (PMID 37853848)
- [sodium arsenite results in increased abundance of Arsenic] which results in decreased expression of IGF1R mRNA (PMID 39836092)
- [[sodium arsenite results in increased abundance of Arsenic] co-treated with [manganese chloride results in increased abundance of Manganese]] results in decreased expression of IGF2 mRNA (PMID 39836092)
- [sodium arsenite results in increased abundance of Arsenic] which results in decreased expression of IGF2 mRNA (PMID 39836092)
- [[sodium arsenite results in increased abundance of Arsenic] co-treated with [manganese chloride results in increased abundance of Manganese]] results in decreased expression of IGFBP3 mRNA (PMID 39836092)
- [sodium arsenite results in increased abundance of Arsenic] which results in decreased expression of IGFBP3 mRNA (PMID 39836092)
- [[sodium arsenite results in increased abundance of Arsenic] co-treated with [manganese chloride results in increased abundance of Manganese]] results in decreased expression of IGFBP4 mRNA (PMID 39836092)
- [sodium arsenite results in increased abundance of Arsenic] which results in decreased expression of IGFBP4 mRNA (PMID 39836092)
- [[sodium arsenite results in increased abundance of Arsenic] co-treated with [manganese chloride results in increased abundance of Manganese]] results in decreased expression of IGFBP5 mRNA (PMID 39836092)
- [sodium arsenite results in increased abundance of Arsenic] which results in decreased expression of IGFBP5 mRNA (PMID 39836092)
- [[sodium arsenite results in increased abundance of Arsenic] co-treated with [manganese chloride results in increased abundance of Manganese]] results in decreased expression of IGFBP6 mRNA (PMID 39836092)
- [sodium arsenite results in increased abundance of Arsenic] which results in decreased expression of IGFBP6 mRNA (PMID 39836092)
- [sodium arsenite co-treated with Cadmium Chloride co-treated with chromic oxide co-treated with chromous chloride co-treated with lead acetate] results in decreased expression of IGFBP7 mRNA (PMID 12634122)
- [sodium arsenite results in increased abundance of Arsenic] which results in increased expression of IKBIP mRNA (PMID 39836092)
- IKBKB affects the susceptibility to sodium arsenite (PMID 20810208)
- [sodium arsenite results in increased abundance of arsenite] which results in decreased expression of IKZF2 mRNA (PMID 32076005)
- [[sodium arsenite results in increased abundance of Arsenic] co-treated with [manganese chloride results in increased abundance of Manganese]] results in increased expression of IKZF5 mRNA (PMID 39836092)
- [sodium arsenite results in increased abundance of Arsenic] which results in increased expression of IKZF5 mRNA (PMID 39836092)
- Decitabine inhibits the reaction [sodium arsenite results in decreased expression of IL10 protein] (PMID 32905139)
- benzyloxycarbonylleucyl-leucyl-leucine aldehyde promotes the reaction [[lipopolysaccharide, Escherichia coli O111 B4 co-treated with sodium arsenite] results in increased expression of IL18 protein] (PMID 34920032)
- Chloroquine promotes the reaction [[lipopolysaccharide, Escherichia coli O111 B4 co-treated with sodium arsenite] results in increased expression of IL18 protein] (PMID 34920032)
- [lipopolysaccharide, Escherichia coli O111 B4 co-treated with INS protein co-treated with sodium arsenite] results in increased expression of IL18 protein (PMID 34920032)
- [lipopolysaccharide, Escherichia coli O111 B4 co-treated with sodium arsenite] results in increased expression of IL18 protein (PMID 34920032)
- MIR150 promotes the reaction [sodium arsenite results in increased expression of IL18 mRNA] (PMID 38689138)
- MIR425 inhibits the reaction [[sodium arsenite results in increased abundance of Arsenic] which results in increased expression of IL18 protein] (PMID 38056122)
- SOCS1 protein inhibits the reaction [sodium arsenite results in increased expression of IL18 mRNA] (PMID 38689138)
- [sodium arsenite results in increased abundance of Arsenic] which results in increased expression of IL18 protein (PMID 38056122)
- 2,2'-Dipyridyl inhibits the reaction [sodium arsenite results in increased expression of IL1A mRNA] (PMID 24570342)
- 3-(4-methylphenylsulfonyl)-2-propenenitrile inhibits the reaction [sodium arsenite results in increased expression of IL1A mRNA] (PMID 24570342)
- Acetylcysteine inhibits the reaction [sodium arsenite results in increased expression of IL1A mRNA] (PMID 24570342)
- LCN2 mutant form inhibits the reaction [sodium arsenite results in increased expression of IL1A mRNA] (PMID 24570342)
- 2,2'-Dipyridyl inhibits the reaction [sodium arsenite results in increased expression of IL1B mRNA] (PMID 24570342)
- 3-(4-methylphenylsulfonyl)-2-propenenitrile inhibits the reaction [sodium arsenite results in increased expression of IL1B mRNA] (PMID 24570342)
- Acetylcysteine inhibits the reaction [sodium arsenite results in increased expression of IL1B mRNA] (PMID 24570342)
- [bafilomycin A1 co-treated with [sodium arsenite results in increased abundance of Arsenic]] results in increased expression of IL1B protein (PMID 32645460)
- benzyloxycarbonylleucyl-leucyl-leucine aldehyde promotes the reaction [[lipopolysaccharide, Escherichia coli O111 B4 co-treated with sodium arsenite] results in increased expression of IL1B protein] (PMID 34920032)
- Chloroquine promotes the reaction [[lipopolysaccharide, Escherichia coli O111 B4 co-treated with sodium arsenite] results in increased expression of IL1B protein] (PMID 34920032)
- ferrostatin-1 inhibits the reaction [sodium arsenite results in increased expression of IL1B protein] (PMID 32593899)
- LCN2 mutant form inhibits the reaction [sodium arsenite results in increased expression of IL1B mRNA] (PMID 24570342)
- [lipopolysaccharide, Escherichia coli O111 B4 co-treated with INS protein co-treated with sodium arsenite] results in increased expression of IL1B protein (PMID 34920032)
- [lipopolysaccharide, Escherichia coli O111 B4 co-treated with sodium arsenite] results in increased expression of IL1B protein (PMID 34920032)
- MFN2 protein affects the reaction [sodium arsenite results in increased expression of IL1B protein] (PMID 32593899)
- MIR150 promotes the reaction [sodium arsenite results in increased expression of IL1B mRNA] (PMID 38689138)
- MIR425 inhibits the reaction [[sodium arsenite results in increased abundance of Arsenic] which results in increased expression of IL1B protein] (PMID 38056122)
- Rosiglitazone inhibits the reaction [sodium arsenite results in increased expression of IL1B protein] (PMID 32593899)
- SOCS1 protein inhibits the reaction [sodium arsenite results in increased expression of IL1B mRNA] (PMID 38689138)
- sodium arsenite inhibits the reaction [[benzyloxycarbonylleucyl-leucyl-leucine aldehyde co-treated with IL1B protein] results in increased expression of and results in increased phosphorylation of NFKBIA protein] (PMID 11835394)
- sodium arsenite inhibits the reaction [IL1B protein results in increased abundance of Nitric Oxide] (PMID 8903404)
- sodium arsenite inhibits the reaction [IL1B protein results in increased activity of RELA protein] (PMID 12241537)
- sodium arsenite inhibits the reaction [IL1B protein results in increased degradation of NFKBIA protein] (PMID 10799907, 11835394)
- sodium arsenite inhibits the reaction [IL1B protein results in increased expression of IL6 mRNA] (PMID 12241537)
- sodium arsenite inhibits the reaction [IL1B protein results in increased expression of IL6 protein] (PMID 12241537)
- sodium arsenite inhibits the reaction [IL1B protein results in increased expression of TNF mRNA] (PMID 10799907)
- sodium arsenite inhibits the reaction [IL1B protein results in increased expression of TNF protein] (PMID 10799907)
- sodium arsenite inhibits the reaction [IL1B protein results in increased secretion of IL6 protein] (PMID 14523996)
- [sodium arsenite results in increased abundance of Arsenic] which results in decreased expression of IL1B protein (PMID 32645460)
- [sodium arsenite results in increased abundance of Arsenic] which results in increased expression of IL1B mRNA (PMID 36989998, 38056122, 39836092)
- [sodium arsenite results in increased abundance of Arsenic] which results in increased expression of IL1B protein (PMID 38056122)
- [sodium arsenite results in increased abundance of Arsenic] which results in increased secretion of IL1B protein (PMID 38056122)
- 3-(4-methylphenylsulfonyl)-2-propenenitrile inhibits the reaction [sodium arsenite results in increased expression of IL1R1 mRNA] (PMID 24570342)
- LCN2 mutant form inhibits the reaction [sodium arsenite results in increased expression of IL1R1 mRNA] (PMID 24570342)
- [sodium arsenite results in increased abundance of arsenite] which results in decreased expression of IL1RN mRNA (PMID 32076005)
- sodium arsenite affects the reaction [Plant Extracts results in increased expression of IL2 mRNA] (PMID 21281968)
- sodium arsenite inhibits the reaction [Plant Extracts results in increased secretion of IL2 protein] (PMID 21281968)
- sodium arsenite results in decreased expression of and results in decreased secretion of IL2 protein (PMID 12757736)
- [[sodium arsenite results in increased abundance of Arsenic] co-treated with [manganese chloride results in increased abundance of Manganese]] results in increased expression of IL27RA mRNA (PMID 39836092)
- [sodium arsenite results in increased abundance of Arsenic] which results in increased expression of IL27RA mRNA (PMID 39836092)
- sodium arsenite affects the reaction [Plant Extracts results in increased expression of IL2RA mRNA] (PMID 21281968)
- [[sodium arsenite results in increased abundance of Arsenic] co-treated with [manganese chloride results in increased abundance of Manganese]] results in increased expression of IL32 mRNA (PMID 39836092)
- 2,2'-Dipyridyl inhibits the reaction [sodium arsenite results in increased expression of IL6 mRNA] (PMID 24570342)
- 3-(4-methylphenylsulfonyl)-2-propenenitrile inhibits the reaction [sodium arsenite results in increased expression of IL6 mRNA] (PMID 24570342)
- 4-(4-fluorophenyl)-2-(4-hydroxyphenyl)-5-(4-pyridyl)imidazole inhibits the reaction [sodium arsenite results in increased secretion of IL6 protein] (PMID 27427241)
- Acetylcysteine inhibits the reaction [sodium arsenite results in increased expression of IL6 mRNA] (PMID 24570342)
- Acetylcysteine inhibits the reaction [sodium arsenite results in increased secretion of IL6 protein] (PMID 27427241)
- ferrostatin-1 inhibits the reaction [sodium arsenite results in increased expression of IL6 protein] (PMID 32593899)
- IL6 protein affects the reaction [[sodium arsenite results in increased abundance of arsenite] which results in increased expression of MIR21 mRNA] (PMID 24004609)
- IL6 protein affects the reaction [[sodium arsenite results in increased abundance of arsenite] which results in increased expression of VIM protein] (PMID 24004609)
- IL6 protein affects the reaction [[sodium arsenite results in increased abundance of arsenite] which results in increased phosphorylation of STAT3 protein] (PMID 24004609)
- IL6 protein promotes the reaction [sodium arsenite results in increased expression of MIR21 mRNA] (PMID 26101800)
- IL6 protein promotes the reaction [sodium arsenite results in increased phosphorylation of STAT3 protein] (PMID 26101800)
- LCN2 mutant form inhibits the reaction [sodium arsenite results in increased expression of IL6 mRNA] (PMID 24570342)
- MFN2 protein affects the reaction [sodium arsenite results in increased expression of IL6 protein] (PMID 32593899)
- RELA protein affects the reaction [sodium arsenite results in increased secretion of IL6 protein] (PMID 27427241)
- Rosiglitazone inhibits the reaction [sodium arsenite results in increased expression of IL6 protein] (PMID 32593899)
- sodium arsenite inhibits the reaction [IL6 protein results in increased activity of JAK1 protein] (PMID 15116095)
- sodium arsenite inhibits the reaction [IL6 protein results in increased expression of SOCS1 mRNA] (PMID 15116095)
- sodium arsenite inhibits the reaction [IL6 protein results in increased expression of SOCS3 mRNA] (PMID 15116095)
- sodium arsenite inhibits the reaction [IL6 protein results in increased phosphorylation of and results in increased activity of STAT3 protein] (PMID 15116095)
- sodium arsenite inhibits the reaction [IL6 protein results in increased phosphorylation of IL6ST protein] (PMID 15116095)
- sodium arsenite inhibits the reaction [IL6 protein results in increased phosphorylation of JAK1 protein] (PMID 15116095)
- sodium arsenite promotes the reaction [Adenosine Triphosphate results in increased expression of IL6 protein] (PMID 26104857)
- Thiourea inhibits the reaction [sodium arsenite results in increased secretion of IL6 protein] (PMID 27427241)
- [[sodium arsenite results in increased abundance of Arsenic] co-treated with [manganese chloride results in increased abundance of Manganese]] results in increased expression of IL7R mRNA (PMID 39836092)
- [sodium arsenite results in increased abundance of Arsenic] which results in increased expression of IL7R mRNA (PMID 39836092)
- [[sodium arsenite results in increased abundance of Arsenic] co-treated with [manganese chloride results in increased abundance of Manganese]] results in decreased expression of ILF2 mRNA (PMID 39836092)
- [sodium arsenite results in increased abundance of Arsenic] which results in decreased expression of ILF2 mRNA (PMID 39836092)
- [[sodium arsenite results in increased abundance of Arsenic] co-treated with [manganese chloride results in increased abundance of Manganese]] results in increased expression of IMMP1L mRNA (PMID 39836092)
- [sodium arsenite results in increased abundance of Arsenic] which results in increased expression of IMMP1L mRNA (PMID 39836092)
- [sodium arsenite co-treated with Tretinoin] results in increased expression of IMMT protein (PMID 39571964)
- [[sodium arsenite results in increased abundance of Arsenic] co-treated with [manganese chloride results in increased abundance of Manganese]] results in increased expression of IMP3 mRNA (PMID 39836092)
- [sodium arsenite results in increased abundance of Arsenic] which results in increased expression of IMP3 mRNA (PMID 39836092)
- [[sodium arsenite results in increased abundance of Arsenic] co-treated with [manganese chloride results in increased abundance of Manganese]] results in increased expression of IMP4 mRNA (PMID 39836092)
- [[sodium arsenite results in increased abundance of Arsenic] co-treated with [manganese chloride results in increased abundance of Manganese]] results in increased expression of IMPA1 mRNA (PMID 39836092)
- [sodium arsenite results in increased abundance of Arsenic] which results in increased expression of IMPA1 mRNA (PMID 39836092)
- [[sodium arsenite results in increased abundance of Arsenic] co-treated with [manganese chloride results in increased abundance of Manganese]] results in decreased expression of IMPA2 mRNA (PMID 39836092)
- [sodium arsenite results in increased abundance of Arsenic] which results in decreased expression of IMPA2 mRNA (PMID 39836092)
- [[sodium arsenite results in increased abundance of Arsenic] co-treated with [manganese chloride results in increased abundance of Manganese]] results in increased expression of IMPACT mRNA (PMID 39836092)
- [sodium arsenite results in increased abundance of Arsenic] which results in increased expression of IMPDH2 mRNA (PMID 39836092)
- [[sodium arsenite results in increased abundance of Arsenic] co-treated with [manganese chloride results in increased abundance of Manganese]] results in decreased expression of ING3 mRNA (PMID 39836092)
- [sodium arsenite results in increased abundance of Arsenic] which results in decreased expression of ING3 mRNA (PMID 39836092)
- [[sodium arsenite results in increased abundance of Arsenic] co-treated with [manganese chloride results in increased abundance of Manganese]] results in decreased expression of ING4 mRNA (PMID 39836092)
- [sodium arsenite results in increased abundance of Arsenic] which results in decreased expression of ING4 mRNA (PMID 39836092)
- [sodium arsenite results in increased abundance of Arsenic] which results in decreased expression of ING5 mRNA (PMID 39836092)
- [[sodium arsenite results in increased abundance of Arsenic] co-treated with [manganese chloride results in increased abundance of Manganese]] results in decreased expression of INHBB mRNA (PMID 39836092)
- [sodium arsenite results in increased abundance of Arsenic] which results in decreased expression of INHBB mRNA (PMID 39836092)
- [sodium arsenite results in increased abundance of Arsenic] which results in increased expression of INIP mRNA (PMID 39836092)
- sodium arsenite results in increased expression of and affects the splicing of INKA2 mRNA (PMID 25879800)
- [[sodium arsenite results in increased abundance of Arsenic] co-treated with [manganese chloride results in increased abundance of Manganese]] results in decreased expression of INPPL1 mRNA (PMID 39836092)
- [sodium arsenite results in increased abundance of Arsenic] which results in decreased expression of INPPL1 mRNA (PMID 39836092)
- 2-(4-morpholinyl)-8-phenyl-4H-1-benzopyran-4-one inhibits the reaction [INS protein results in decreased susceptibility to sodium arsenite] (PMID 25982963)
- [Glucose co-treated with sodium arsenite] results in increased secretion of INS protein (PMID 20100676)
- [INS protein co-treated with sodium arsenite] results in decreased expression of and results in decreased phosphorylation of IRS1 protein (PMID 33743404)
- [INS protein co-treated with sodium arsenite] results in increased expression of MIR191 mRNA (PMID 33743404)
- INS protein inhibits the reaction [sodium arsenite results in decreased expression of SIRT1 protein] (PMID 25982963)
- INS protein results in decreased susceptibility to sodium arsenite (PMID 25982963)
- IRS1 protein inhibits the reaction [MIR191 mRNA affects the reaction [[INS protein co-treated with sodium arsenite] results in decreased expression of and results in decreased phosphorylation of IRS1 protein]] (PMID 33743404)
- MIR191 mRNA affects the reaction [[INS protein co-treated with sodium arsenite] results in decreased expression of and results in decreased phosphorylation of IRS1 protein] (PMID 33743404)
- sodium arsenite inhibits the reaction [Glucose results in increased secretion of INS protein] (PMID 20100676, 30562058)
- sodium arsenite inhibits the reaction [INS protein results in increased phosphorylation of INSR protein] (PMID 24535192, 29526746, 34118311)
- sodium arsenite inhibits the reaction [INS protein results in increased phosphorylation of IRS1 protein] (PMID 29526746)
- sodium arsenite inhibits the reaction [INS protein results in increased uptake of Glucose] (PMID 29526746)
- sodium arsenite promotes the reaction [Potassium Chloride results in increased secretion of INS protein] (PMID 20100676)
- [sodium arsenite results in increased abundance of arsenite] inhibits the reaction [Glucose results in increased secretion of INS protein] (PMID 31555879)
- TPH1 protein affects the reaction [sodium arsenite inhibits the reaction [Glucose results in increased secretion of INS protein]] (PMID 30562058)
- TPH1 protein affects the reaction [UGT1A6A protein affects the reaction [sodium arsenite inhibits the reaction [Glucose results in increased secretion of INS protein]]] (PMID 30562058)
- triciribine inhibits the reaction [INS protein results in decreased susceptibility to sodium arsenite] (PMID 25982963)
- UGT1A6A protein affects the reaction [sodium arsenite inhibits the reaction [Glucose results in increased secretion of INS protein]] (PMID 30562058)
- AKT activator SC79 inhibits the reaction [[sodium arsenite co-treated with INS1 protein] affects the localization of SLC2A4 protein] (PMID 33743404)
- IRS1 protein affects the reaction [MIR191 mRNA affects the reaction [[sodium arsenite co-treated with INS1 protein] affects the localization of SLC2A4 protein]] (PMID 33743404)
- MIR191 mRNA affects the reaction [[sodium arsenite co-treated with INS1 protein] affects the localization of SLC2A4 protein] (PMID 33743404)
- [sodium arsenite co-treated with INS1 protein] affects the localization of SLC2A4 protein (PMID 33743404)
- [[sodium arsenite results in increased abundance of Arsenic] co-treated with [manganese chloride results in increased abundance of Manganese]] results in decreased expression of INSIG1 mRNA (PMID 39836092)
- [sodium arsenite results in increased abundance of Arsenic] which results in decreased expression of INSIG1 mRNA (PMID 39836092)
- [sodium arsenite results in increased abundance of Arsenic] which results in decreased expression of INSIG2 mRNA (PMID 39836092)
- [[sodium arsenite results in increased abundance of Arsenic] co-treated with [manganese chloride results in increased abundance of Manganese]] results in decreased expression of INSYN2B mRNA (PMID 39836092)
- [sodium arsenite results in increased abundance of Arsenic] which results in decreased expression of INSYN2B mRNA (PMID 39836092)
- [[sodium arsenite results in increased abundance of Arsenic] co-treated with [manganese chloride results in increased abundance of Manganese]] results in decreased expression of INTS1 mRNA (PMID 39836092)
- [sodium arsenite results in increased abundance of Arsenic] which results in decreased expression of INTS1 mRNA (PMID 39836092)
- [[sodium arsenite results in increased abundance of Arsenic] co-treated with [manganese chloride results in increased abundance of Manganese]] results in increased expression of INTS13 mRNA (PMID 39836092)
- [sodium arsenite results in increased abundance of Arsenic] which results in increased expression of INTS13 mRNA (PMID 39836092)
- [[sodium arsenite results in increased abundance of Arsenic] co-treated with [manganese chloride results in increased abundance of Manganese]] results in increased expression of INTS15 mRNA (PMID 39836092)
- [sodium arsenite results in increased abundance of Arsenic] which results in increased expression of INTS15 mRNA (PMID 39836092)
- [sodium arsenite results in increased abundance of Arsenic] which results in decreased expression of INTS3 mRNA (PMID 39836092)
